Kinase: Dapk3 (death-associated protein kinase 3)
Species: Rattus norvegicus
Database: PhosphoSitePlus kinase-substrate dataset
Notation: residue and position, then seven residues on each side, with modifiable residues in lower case

Substrates (2):
- Myl9 (myosin light chain 9): S20 KRPQSAtsNVFAMFD (in vivo, human kinase); T19 KKRPQSAtsNVFAMF (in vivo, human kinase)
- Myl2 (myosin light chain 2): S15 KRLEGGssNVFSMFE (in vivo, mouse kinase)
